guanine (Homo sapiens): relations recorded in Recon X
These relations were computed from reaction records, so a cited paper may support only one of the underlying steps.

guanine is produced from 2'-deoxyguanosine [PMID 2104852, 3029074, 6087295, 6771276, 9305963]; guanosine [PMID 2104852, 3029074, 6087295, 6771276, 9305963].
guanine is used to produce 2'-deoxyguanosine [PMID 2104852, 3029074, 6087295, 6771276, 9305963]; 9H-xanthine [PMID 10075721, 19470646]; ammonium [PMID 10075721, 19470646]; guanosine [PMID 2104852, 3029074, 6087295, 6771276, 9305963]; guanosine 5'-monophosphate(2-) [PMID 3008106, 6300847, 6853490].
guanine reacts with 2-deoxy-D-ribofuranose 1-phosphate(2-) [PMID 2104852, 3029074, 6087295, 6771276, 9305963]; 5-O-phosphonato-alpha-D-ribofuranosyl diphosphate(5-) [PMID 1282899, 2738157, 3008106, 6300847, 6853490, 17454734 and 1 more]; alpha-D-ribose 1-phosphate(2-) [PMID 2104852, 3029074, 6087295, 6771276, 9305963].